Reaction: S-adenosyl-L-homocysteine + H(+) + 3,20-dimethyl-1,2,21,22-tetradehydro-2,3,20,21-tetrahydrobotryococcene = 20-methyl-21,22-didehydro-20,21-dihydrobotryococcene + S-adenosyl-L-methionine
Mass and charge balanced.
Compounds:
- S-adenosyl-L-homocysteine (MNXM1102167; chebi:57856), C14H20N6O5S, charge 0, SMILES NC1=NC=NC2=C1N=CN2[C@@H]1O[C@H](CSCC[C@H]([NH3+])C(=O)[O-])[C@@H](O)[C@H]1O
- H(+) (MNXM1; mnx:PROTON), H, charge 1, SMILES [H+]
- 3,20-dimethyl-1,2,21,22-tetradehydro-2,3,20,21-tetrahydrobotryococcene (MNXM741665; chebi:70865), C32H54, charge 0, SMILES C=C[C@@](C)(/C=C/[C@H](C)CC/C=C(\C)CCC(C)C(=C)C)CC/C=C(\C)CCC(C)C(=C)C
- 20-methyl-21,22-didehydro-20,21-dihydrobotryococcene (MNXM1104171; chebi:70864), C31H52, charge 0, SMILES C=C[C@@](C)(/C=C/[C@H](C)CC/C=C(\C)CCC(C)C(=C)C)CC/C=C(\C)CCC=C(C)C
- S-adenosyl-L-methionine (MNXM1363767; chebi:59789), C15H23N6O5S, charge 1, SMILES C[S+](CC[C@H]([NH3+])C(=O)[O-])C[C@H]1O[C@@H](N2C=NC3=C2N=CN=C3N)[C@H](O)[C@@H]1O

The same reaction in each source database:
- KEGG: S-Adenosyl-L-methionine + 3-Methyl-1,2-didehydro-2,3-dihydrobotryococcene <=> S-Adenosyl-L-homocysteine + 3,20-Dimethyl-1,2,21,22-tetradehydro-2,3,20,21-tetrahydrobotryococcene
- MetaCyc: S-adenosyl-L-methionine + showacene => 3,20-dimethyl-1,2,21,22-tetradehydro-2,3,20,21-tetrahydrobotryococcene + S-adenosyl-L-homocysteine + H+
- Rhea: 20-methyl-21,22-didehydro-20,21-dihydrobotryococcene + S-adenosyl-L-methionine = 3,20-dimethyl-1,2,21,22-tetradehydro-2,3,20,21-tetrahydrobotryococcene + S-adenosyl-L-homocysteine + H(+)
- ModelSEED: S-Adenosyl-L-methionine + showacene = S-Adenosyl-homocysteine + H+ + dimethylbotryococcene
- ModelSEED: S-Adenosyl-L-methionine + 3-Methyl-1,2-didehydro-2,3-dihydrobotryococcene = S-Adenosyl-homocysteine + H+ + 3,20-Dimethyl-1,2,21,22-tetradehydro-2,3,20,21-tetrahydrobotryococcene

Names: showacene c-methyltransferase; RXN-13283.c; botryococcene C-methyltransferase
EC numbers: 2.1.1.-; 2.1.1.263 (botryococcene C-methyltransferase)
Source identifiers: KEGG R10196, MetaCyc RXN-13283, Rhea 34663, ModelSEED rxn23541, ModelSEED rxn40073
MetaNetX MNXR166988
